Reaction: 2-deoxy-D-galactose + ATP = 2-Deoxy-D-galactose 1-phosphate + ADP
Not balanced or not checked.

The same reaction in each source database:
- SABIO-RK: ATP + 2-Deoxy-D-galactose = ADP + 2-Deoxy-D-galactose 1-phosphate

Names: galactokinase
EC numbers: 2.7.1.6 (galactokinase)
Source identifiers: SABIO-RK 10803
MetaNetX MNXR130056
